SynGO synapse annotation of Fbxo45
Organism: Mus musculus
Type: Gene Ontology causal activity model
Rationale: siRNA-mediated knockdown of Fbxo45 significantly increased mEPSC frequency without changing its amplitude. Overexpression of Fbxo45 decreased the mEPSC frequency. Neither affected the number of synapses suggesting that Fbxo45 regulates neurotransmission machinery. Fbxo45 interacts with Skp1 and induces protein ubiquitination. Fbxo45 binds Munc13-1 and Fbxo45 over expression reduces Munc13-1 levels while siRNA mediated Fbxo45 knockdown delays Munc13-1 degradation suggesting that Fbxo45 controls synaptic vesicle fusion via Muc13-1.. Experimental description: Results: Primary cultured rat hippocampal neurons at DIV 14 were transfected with Fbxo45, Fbxo45 deletion mutants vector con- trol, siRNA Fbxo45-1 and -2, or siRNA control along with an EGFP-bearing vector, and the mEPSC was recorded 3 days later.
Gene products: Fbxo45

Annotated activities:
1. activity of Fbxo45 [PMID 19996097]
   part of: regulation of synaptic vesicle exocytosis (occurs in glutamatergic synapse (part of hippocampal formation)) [PMID 19996097]